mouse Cfh PMID:26768663
GO-CAM causal activity model. Organism: Mus musculus.

Activities:
1. activity of Cfh [PMID 25768663]
   is causally upstream of or within complement activation [PMID 25768663]
2. activity of Cfh [PMID 25768663]
   is causally upstream of or within opsonization [PMID 25768663]
3. activity of Cfh [PMID 25768663]
   is causally upstream of or within phagocytosis [PMID 25768663]
4. activity of Cfh [PMID 25768663]
   is causally upstream of or within inflammatory response [PMID 25768663]
5. activity of Cfh [PMID 25768663]
   is causally upstream of or within cellular response to cytokine stimulus [PMID 25768663]
6. activity of Cfh [PMID 26768663]
   is causally upstream of or within nucleosome organization [PMID 26768663]
7. nucleosome binding, enabled by Cfh [PMID 25768663]

Gene products: Cfh